# MOT3 regulon

Organism: Saccharomyces cerevisiae S288c
Source: YEASTRACT+
Targets: 917 genes: 56 with DNA binding evidence, 880 with expression evidence, 19 with both
Sign: positive means that the factor raises the gene's expression

ChIP (direct evidence; Hongay 2002, PMID 12145211). Strain FY1319. Condition: Hypoxia; cells expressing myc-tagged Mot3p grown to log phase in YPD-ergosterol medium. Genes bound (2):
ERG6, ERG2

Chip-on-chip (direct evidence; Lee 2002, PMID 12399584). Strain S288c. Condition: YPD medium; mid-log phase. Genes bound (12):
VPS15, IFA38, RIF1, RRP8, DSF1, YIR020C, YJL022W, SOR1, KAE1, MLH2, TSR4, NOT5

Chip-on-chip (direct evidence; Harbison 2004, PMID 15343339). Strain S288c. Condition: YPD medium; mid-log phase. Genes bound (6):
VPS15, RRG1, YKU80, NOT5, YBR012C, YBR013C

Chip-on-chip (direct evidence; Harbison 2004, PMID 15343339). Strain S288c. Genes bound (17):
HSP30, PRB1, HHY1, BTN2, OAC1, OSH6, AFG2, HSC82, CPT1, NRK1, IDH1, NCE103, YOL085C, PHM7, SOG2, GIP3, ISU1

Chip-on-chip (direct evidence; Harbison 2004, PMID 15343339). Strain S288c. Condition: SC medium; mid-log phase. Genes bound (16):
HXT15, SED1, DSF1, ZRT1, DUR3, RPS20, RPI1, SGA1, MNT3, YIR020C, HXT16, SOR1, YKR040C, UTH1, ZRT2, SFG1

EMSA (direct evidence; Klinkenberg 2005, PMID 15821125). Strain S288c. Condition: in vitro. Genes bound (2):
HEM13, ANB1

Chip-on-chip (direct evidence; Workman 2006, PMID 16709784). Strain S288c. Genes bound (2):
FLO11, MRS1

ChIP (direct evidence; Montañés 2011, PMID 21299653). Strain S288c. Condition: 0,4M NaCl. Genes bound (1):
ERG2

ChIP (direct evidence; Martínez-Montañés 2013, PMID 23435728). Strain S288c. Condition: salt stress (NaCl shock). Genes bound (3):
SIP18, GRE1, AQY1

ChIP (direct evidence; Tam 2020, PMID 32385261). Strain SK1. Condition: Cells grown until pre-sporulation stage and were shifted to SPO medium+ glucose. Genes bound (1):
IME1

ChIP (direct evidence; Tam 2020, PMID 32385261). Strain SK1. Condition: Cells grown until pre-sporulation stage and were shifted to YPD medium. Genes bound (1):
IME1

ChIP (direct evidence; Tam 2020, PMID 32385261). Strain SK1. Condition: Exponential cells; nutrient rich conditions. Genes bound (1):
IME1

ChIP (direct evidence; Tam 2020, PMID 32385261). Strain SK1. Condition: Shift from rich medium to pre-sporulation medium (SPO), 0 hours timepoint. Genes bound (1):
IME1

 (Kastaniotis 2000, PMID 10982825). Strain S288c. Genes regulated, sign not stated (1):
SUC2

Northern blot - wt vs TF mutant (indirect evidence; Abramova 2001, PMID 11238402). Strain FY24. Condition: Exponential-phase cells grown in YPD medium under aerobic conditions. Genes negatively regulated (6):
TIR1, TIR3, ANB1, DAN1, DAN4, TIR4

Northern blot - wt vs TF mutant (indirect evidence; Abramova 2001, PMID 11292809). Strain S288c. Condition: YPD medium; mid-log phase. Genes positively regulated (1):
CWP2

Northern blot - wt vs TF mutant (indirect evidence; Hongay 2002, PMID 12145211). Strain FY2066 / FY2068. Condition: Aerobiosis; cells grown in YPD medium. Genes negatively regulated (4):
ERG9, DAN1, ERG6, ERG2

Northern blot - wt vs TF mutant (indirect evidence; Hongay 2002, PMID 12145211). Strain FY2066. Condition: Hypoxia; cells grown to log phase in YPD-ergosterol medium. Genes negatively regulated (2):
ERG6, ERG2

Northern blot - wt vs TF mutant (indirect evidence; Sertil 2003, PMID 14530431). Strain FY23. Condition: YPD or SC media; Cells were grown under anaerobic and aerobic conditions; Anaerobic cultures were harvested in late log phase after 90 min of anaerobic growth. Genes negatively regulated (2):
ANB1, DAN1

Northern blot - wt vs TF mutant (indirect evidence; Mennella 2003, PMID 14665463). Strain S288c. Condition: Hypoxia. Genes negatively regulated (2):
HEM13, ANB1

lacZ - wt vs TF mutant (indirect evidence; Klinkenberg 2006, PMID 16835445). Strain MZ233-20. Condition: Cells were grown aerobically in SC-uracil. Genes negatively regulated (3):
RNR4, RNR3, RNR2

lacZ - wt vs TF mutant (indirect evidence; Klinkenberg 2006, PMID 16835445). Strain MZ233-20. Condition: Cells were grown overnight anaerobically. Genes negatively regulated (2):
RNR3, RNR2

BETA-galactosidase (WT vs TF mutant) (indirect evidence; Klinkenberg 2006, PMID 16835445). Strain MZ233-20. Condition: Cells were grown overnight anaerobically. Genes positively regulated (1):
RNR3

lacZ - wt vs TF mutant (indirect evidence; Ikeda 2008, PMID 18287536). Strain SEY6210. Condition: wt versus double deletion mutant  YPD media exponential cells. Genes positively regulated (1):
RSB1

Western blot - wt vs TF mutant (indirect evidence; Ikeda 2008, PMID 18287536). Strain SEY6210. Condition: wt versus double deletion mutant  YPD media exponential cells. Genes positively regulated (1):
RSB1

RT-PCR - wt vs TF mutant (indirect evidence; Sullivan 2009, PMID 19060182). Strain S288c. Condition: YPD medium; mid-log phase. Genes positively regulated (2):
PDR11, AUS1

RT-PCR - wt vs TF mutant (indirect evidence; Desimone 2010, PMID 20439496). Strain S288c. Condition: YPD medium; mid-log phase. Genes positively regulated (2):
STE2, STE6

Northern blot - wt vs TF mutant (indirect evidence; Montañés 2011, PMID 21299653). Strain S288c. Condition: 0,4M NaCl. Genes negatively regulated (1):
ERG11

lacZ - wt vs TF mutant (indirect evidence; Kołaczkowska 2012, PMID 22129104). Strain S288c. Condition: YPD medium; mid-log phase. Genes negatively regulated (1):
RTA1

MOT3 (indirect evidence; Denby 2012, PMID 22355134). Strain S288c. Condition: Normoxia. Genes negatively regulated (1):
MOT3

Northern blot - wt vs TF mutant (indirect evidence; Martínez-Montañés 2013, PMID 23435728). Strain S288c. Condition: salt stress (NaCl shock). Genes positively regulated (5):
RTN2, PHM8, YHR022C, SPS100, YHR140W

Northern blot - wt vs TF mutant (indirect evidence; Martínez-Montañés 2013, PMID 23435728). Strain S288c. Condition: salt stress (NaCl shock). Genes negatively regulated (5):
ATO3, ZRT1, AGA2, YJL218W, PHD1

Northern blot - wt vs TF mutant (indirect evidence; Martínez-Montañés 2013, PMID 23435728). Strain S288c. Condition: Pheromone exposure. Genes negatively regulated (1):
AGA1

Northern blot - wt vs TF mutant (indirect evidence; Martínez-Montañés 2013, PMID 23435728). Strain S288c. Condition: 0,4M NaCl. Genes negatively regulated (2):
PDH1, FIG1

RT-PCR - wt vs TF mutant (indirect evidence; Holmes 2013, PMID 23540696). Strain S288c. Condition: standard growth conditions. Genes negatively regulated (4):
RNR3, FLO11, ANB1, DAN1

RT-PCR - wt vs TF mutant (indirect evidence; Chang 2013, PMID 24068973). Strain S288c. Condition: YPD. Genes positively regulated (1):
ERG28

LacZ - WT vs. TF double mutant (indirect evidence; Konduri 2020, PMID 32235736). Strain CMB.GS010. Condition: Cells grown at a high concentration of 5-aminolevulinic acid (250 microg/mL). Genes positively regulated (1):
GIS1

RT-PCR - wt vs TF variant overexpression (indirect evidence; PMID 35257867). Strain S288c. Condition: YNB medium (hypoxia). Genes positively regulated (13):
TKL2, HXK1, NQM1, SOL4, GND2, YOR1, RPE1, GPM1, PGM1, TAL1, ADH3, ADH6, ACS1

RT-PCR - wt vs TF variant overexpression (indirect evidence; PMID 35257867). Strain S288c. Condition: YNB medium. Genes negatively regulated (5):
PGI1, FBP1, ALD6, TKL1, ACS1

RT-PCR - wt vs TF variant overexpression (indirect evidence; PMID 35257867). Strain S288c. Condition: YNB medium. Genes positively regulated (22):
SNQ2, ADH4, HXK2, NQM1, SOL4, GND2, GND1, RPE1, PGM1, FBA1, PDC1, ICT1, PDC5, ACS2, TAL1, ADH3, ADH6, ZWF1, YGP1, PYK2, ALD4, TDH1

RT-PCR - wt vs TF variant overexpression (indirect evidence; PMID 35257867). Strain S288c. Condition: YNB medium (hypoxia). Genes negatively regulated (7):
SNQ2, ADH4, ICT1, YGP1, PDR5, PYK2, TKL1

RT-PCR - wt vs TF mutant (indirect evidence; PMID 36016783). Strain CEN.PK2.1D. Condition: YPD medium. Genes positively regulated (10):
UPC2, ERG25, ERG7, ERG9, ECM22, ERG13, ERG12, ERG8, ERG24, MVD1

RT-PCR - wt vs TF mutant (indirect evidence; PMID 36016783). Strain CEN.PK2.1D. Condition: YPD medium. Genes negatively regulated (2):
ERG11, ERG2

RT-PCR - wt vs TF mutant (indirect evidence; PMID 39480248). Strain S288C. Condition: YPD medium 24h fermentation. Genes negatively regulated (4):
ERG1, ERG11, ERG3, ERG2

lacZ - wt vs TF mutant (indirect evidence; Grishin 1998, PMID 9611199). Strain W303. Condition: SD medium. Genes negatively regulated (5):
FUS1, SST2, AGA1, KAR3, FUS3

lacZ - wt vs TF mutant (indirect evidence; Grishin 1998, PMID 9611199). Strain W303. Condition: SD medium. Genes positively regulated (3):
LEU2, SUC2, CYC1

lacZ - wt vs TF overexpression (indirect evidence; Grishin 1998, PMID 9611199). Strain W303. Condition: SD medium. Genes positively regulated (3):
HXT3, HXT4, HXT2

Microarray analysis - wt vs TF mutant (indirect evidence; Chua 2006, PMID 16880382). Condition: Cells grown in synthetic medium supplemented with 2% dextrose. Genes positively regulated (90):
PHO3, PHO5, RPS6B, MBA1, MSI1, OM14, CHA1, CIT2, ADY3, SFA1, RGT2, UBC9, PSA1, STP4, GCV1, MIX14, ADR1, SMX2, HSP12, HXK1, ZRT1, RMR1, YIP5, SEC27, ACB1,
RPS27B, RTC3, UBA4, KEL1, IMD2, CSS1, RPI1, SDS3, MMF1, RPL39, YJL107C, SRY1, HAP4, CWP2, COX17, MMM1, SHM2, FRE1, ATP14, YLR297W, COX8, TSL1, ATP18, RPS1B, MRPL39,
AAC1, FET3, MOT3, ERG29, NDE1, DDR48, ICY1, UBP15, YGP1, SWS2, IDH1, SSN8, CIT1, HPF1, ZPS1, YOL153C, GRE2, ATP19, ARG1, TMC1, MED4, SYC1, AIM41, TPO4, RDL1,
CPA1, MSC6, CIR2, TIM50, MRPS16, ROX1, DBF20, NCE102, PZF1, BDH1, FUN14, YRO2, ARG3, ZAP1, LOG1

Microarray analysis - wt vs TF overexpression (indirect evidence; Chua 2006, PMID 16880382). Condition: Cells grown in selective medium supplemented with 2% raffinose before induction with 2% galactose for 3 h. Genes positively regulated (125):
RAD16, TKL2, TOS1, MAL32, COS2, MPH2, SOR2, CDC36, YDL038C, GPM2, HEM13, FMP16, CCW22, EXG2, SUR2, HXT7, RPL37B, MIG3, ERG28, SHC1, COS4, SEC53, ACT1, HSP12, RPL29,
VEL1, VRG4, ARI1, FMP48, PIL1, SOL4, ENO1, IMA1, MAL12, DFP4, MYO1, SAE3, RTC3, HXT1, FLO5, YIL175W, RRD1, PRM5, SGA1, YIR044C, YJL218W, YJL163C, RNR2, VPS55, IME1,
CPA2, MET5, FAT3, APE1, CWP1, YKL070W, FBA1, MAE1, IRS4, JLP1, RNP1, POM33, PDC1, OSW2, YLR108C, YPS3, PDC5, TFS1, THI7, YEF3, FKS1, GAS2, COS3, MSC1, YML083C,
HXT2, YMR196W, DFG5, GAD1, PRC1, ADH2, SNO4, PCL1, WSC2, YTP1, YNL234W, NCE103, HEF3, FRE4, YNR071C, HXT17, AIF1, ENB1, SHR5, ADH1, PHM7, DDR2, CSI2, TOP1, AUS1,
HMS1, IRC23, RSB1, NUP1, PNS1, DCS2, THI72, ODC2, SRL1, VPH1, FIT3, HSP33, PAU22, HSP32, FMP40, RPL5, SPC29, MOT1, NCR1, LSP1, GDB1, FRT2, MOH1, CHS2, HSP26

Microarray analysis - wt vs TF overexpression (indirect evidence; Chua 2006, PMID 16880382). Condition: Cells grown in selective medium supplemented with 2% raffinose before induction with 2% galactose for 3 h. Genes negatively regulated (293):
YBR138C, AMN1, MBA1, MSI1, BEM1, SDS24, MIC12, SUL1, CHA1, LRE1, APA1, KTA1, ATG22, FUS1, AGP1, MRPL32, SRD1, HXT15, YDL241W, SFA1, EXP1, QRI7, RAM1, COX9, PTC1,
GAL3, MIX14, MRH1, RTR2, IPT1, PET100, AFR1, ILT1, KGD2, GIR2, MSS116, AHA1, YDR248C, MHR1, ATP5, PRO1, TIM11, ATP17, NKP1, HPT1, BNA7, MFA1, MRPL28, CWC21, KRE2,
RIB3, MZM1, ITR1, SAM2, FPR2, QCR7, STL1, AVT2, MAK10, IES6, RAD23, RIP1, URA3, CHO1, RSM18, PET117, TDA2, FTR1, BUR6, BMH1, YER186C, OTU1, GYP8, STE2, LPD1,
DEG1, YPI1, IGD1, HXK1, COS12, ZRT1, COX13, COX4, YGL185C, MRF1, RSM23, SOH1, CDC20, MLC1, VPS45, NPY1, AGA2, MPO1, VMA7, DPC29, THG1, RME1, CLB6, MEP1, YGR122W,
CYS4, CHO2, QCR9, TDH3, CRM1, BNS1, PHB2, YHB1, MIC26, QCR10, COX6, FYV4, HTD2, PCL5, MSR1, TOM71, SOL3, SSP1, COX5B, LYS12, SDS3, MAM33, RGI2, ATG45, BAR1,
DOT5, EST3, SGN1, SQT1, MGA2, ATP12, ASG7, QCR8, FAR1, INO1, MEF2, MHO1, TDH2, ANB1, CYC1, RSM26, VPS25, SOD1, ENT3, SRY1, JEN1, ADD66, MRPL38, MRPL31, CMC1,
HAP4, YNK1, ATP7, MRPL13, MEH1, YKR018C, VPS51, BCH2, GLG1, MSA2, YLL054C, SDH2, ENT4, HSP104, LMO1, SFI1, DNM1, LOT6, IZH3, YLR036C, COX12, NFG1, GAL2, SRN2, YLR152C,
PUS5, UPS2, YLR177W, SAM1, COA4, HAP1, GSY2, NNT1, CTS1, ATP14, YHC1, ACO1, UBC12, YLR326W, TMA10, COX8, DUS3, SST2, NDI1, AIM33, CFF1, CPR3, SPC2, CVM2, UBX2,
MRPL39, AIM34, PLB2, IMP2, CCS1, AAC1, TVP18, ISF1, NDE1, LDO45, CTL1, CLN1, YMR206W, COX7, RSN1, GSR1, SNO2, MRPL10, MDG1, MFA2, MPF1, AAH1, TEP1, FAR11, TOM70,
YNL115C, SNN1, MLF3, COX5A, IDH1, CRZ1, PUB1, PBI2, MRP7, TIM23, SOL1, MRX15, BIO4, NDJ1, MET22, PEX15, HSP10, SHE4, ETT1, CKA2, CYT1, OST3, MDM32, TUF1, NAT5,
HNT3, PNT1, YOR268C, TPO4, UAF30, MBF1, BIL1, SPS4, SFG1, GDH1, SAM3, ATP15, FUM1, TPK2, CSM4, OXR1, MRPL40, PRM4, ODC1, COX11, INA17, MGR2, KTR6, ATP20, TIF5,
YPR063C, AXL1, GPH1, RPO26, BDH1, EFB1, ROX3, IAI11, ECM13, APN2, ACH1, POA1, ATP3, YRO2, TIP1, PRY1, LOG1, TDH1

Microarray analysis - wt vs TF mutant (indirect evidence; Chua 2006, PMID 16880382). Condition: Cells grown in synthetic medium supplemented with 2% dextrose. Genes negatively regulated (121):
AAG1, EMA35, YCR102C, PAU3, YDL241W, YDL038C, HEM13, GLO2, EUG1, YDR541C, DLD3, SIT1, AVT2, SOM1, GLY1, IES6, SPF1, BUD16, SEC3, HEM14, SPC25, MIG3, ERG28, MEI4, CAJ1,
TPA1, JHD1, HIS1, FCY21, FCY22, VTC1, RPS24A, MRX1, GET2, PTC2, PRS2, KAP123, BOI2, AVT6, RSP5, SAK1, PMD1, YER134C, MYG1, COG3, GCG1, PAB1, BCK2, CCA1, BRR2,
ECM32, FAU1, PAU5, AIP5, YFR018C, PAU11, YPS5, SUT1, DUO1, YGL039W, ERG25, YHB1, RTT102, DFP4, ETP1, SAE3, PAU14, PRM5, POR2, RPS24B, TIR3, PAU15, YIR042C, PAU1, YJL218W,
SET4, GSH1, EAF6, PAU16, PHD1, HEL1, FLO10, YEH1, NFG1, ECM22, GAS2, INA1, DIF1, HMG1, PLB2, HXT2, RRP5, YMR265C, RSN1, SCS7, PAU19, MSG5, CPR8, HXT17, PAU6,
PAU20, IZH4, AUS1, HMS1, ETT1, LDB19, PAU21, PAU22, DIM1, BBP1, GUP2, SPO19, SSU1, LEE1, VPS16, SUT2, SUE1, PAU7, TIP1, AAC3, IKS1

Microarray analysis - WT vs TF Deletion (indirect evidence; Reimand 2010, PMID 20385592). Strain BY4741; S288C; R1158. Condition: Standard YPD conditions Dataset ewxtracted from The Longhorn Array Database (LAD). Transcription factor gene deletion. Genes negatively regulated (168):
PAU8, SEC66, AIM4, DER1, ERV15, TRS20, BSD2, PAU24, KAR4, FUS1, YCR102C, PAU3, YDL241W, HEM13, RUB1, TAF10, CAB5, PHM6, MFA1, PAU10, YEL068C, SIT1, SOM1, UTR4, TIR1,
ERG28, GPP2, CCA1, PAU5, LOC1, GSY1, YFR018C, YFR035C, CDC26, PAU11, ZRT1, SUT1, RPB9, MRH4, YGL039W, AGA2, RPL24A, CGR1, VMA7, SCM4, PAC10, RPL24B, TOS2, PAU12, DFP4,
SHU1, LRP1, SPL2, PHO12, PAU14, AIM20, RRT14, QDR2, PRM5, POR2, BMT5, BAR1, TIR3, BET1, NRE1, YIR042C, PAU1, YJL218W, REE1, IMA5, ASG7, ALB1, BNA1, ANB1, DAN1,
DAN4, HXT16, SOR1, YKL223W, SRP21, MET14, VPS51, PAU23, NFG1, FCF2, FYV7, BUD20, YLR171W, YLR179C, COA4, ECM22, SSP120, TMA7, SEC22, DCS1, SEC72, YHC1, TSR2, DIF1, SST2,
YLR460C, PAU4, GIM5, YML083C, BET5, HUG1, PRM6, CCS1, AAC1, CIN4, YMR254C, SAP30, SCS7, PRM1, YNL276C, YNL150W, YNL046W, EFM6, MPP6, CPR8, AGA1, YNR071C, HXT17, MAN2, PAU6,
PAU20, YOL160W, RIB4, PFK27, INO4, IZH4, TIR2, HMS1, ETT1, BUD21, RKI1, IES4, DFR1, TMA16, NAT5, RRP36, YOR292C, RRS1, UAF30, YOR318C, HSH49, SNC2, FIT3, PAU21, LEA1,
GUP2, DAP1, SUT2, YPR015C, YPR050C, ECM1, PHO11, MIX23, ROX3, YBL028C, FUS3, YBR012C, FIG1, AAC3, YGR109W-A, YIL080W, HXT12, YIL082W

Microarray analysis - WT vs TF Deletion (indirect evidence; Reimand 2010, PMID 20385592). Strain BY4741; S288C; R1158. Condition: Standard YPD conditions Dataset ewxtracted from The Longhorn Array Database (LAD). Transcription factor gene deletion. Genes positively regulated (158):
PHO3, TEF2, ICS2, EHT1, PGI1, VBA2, NFS1, CIT2, YCR013C, YCR049C, ARE1, YCR050C, CDC39, GGC1, PPH21, SED1, GIS1, MSW1, SUR2, ATP5, ARO10, PHO8, GDA1, GPA2, RNR1,
ALD5, LEU1, BUD9, PIL1, CLB1, ADE3, ZPR1, TNA1, YRF1-3, MRP4, PUT2, GGA2, ARO9, GND1, BAT1, IMD2, UBP7, SIM1, RPI1, PCL7, YAP5, YJR015W, ILV3, SSC1, ATP2,
MNS1, PIR1, MCR1, CWP2, CWP1, MNR2, YKL030W, VPS1, GPI13, KNS1, AAT2, ERG3, ALT1, HOG1, YLR202C, ENT2, MSC3, HSP60, NMA1, DIC1, YLR349W, BUD8, SFP1, IMD3, ERO1,
TUB3, NDI1, TUB1, TCB3, SEC59, ERG5, EIS1, MSN2, FET3, MOT3, LAF1, YMR119W-A, NDE1, DDR48, YMR173W-A, GAS3, GAS1, YRF1-6, PEX6, EGT2, VNX1, MCK1, TOS6, WSC2, BNI1,
NRD1, SSB2, WHI3, SKO1, DMA2, LEU4, MIC27, APP1, IDH1, PUB1, CIT1, HOL1, GRE2, YOL150C, SMF1, MCH4, YOL118C, GPD2, SPE2, GAL11, GAS5, WHI2, CYT1, LPX1, ECM3,
VPH1, PYK2, GDS1, VTS1, MRS6, NDD1, YRF1-7, MDL2, YPL245W, HSP82, NAB3, GIP3, SSE1, SSU1, GCR1, DIG1, SVL3, SWI1, NCR1, LSP1, TKL1, KRE6, BDH1, YAR075W, YBL100C,
ATP1, NUP170, PIN4, COR1, PET9, KAR2, LYS21, YAL069W

Systematic name: YMR070W
Product: Mot3p
